# BRCA1 C complex
Organism: Homo sapiens
Source: HGNC, mainclass

Members (5):
- BRCA1, MRE11, NBN, RAD50, RBBP8